MNXR171829: reaction in the MetaNetX namespace

Reaction: UDP + a neolactoside nLc6Cer + H(+) = UDP-alpha-D-galactose + a neolactoside IV(3)-beta-GlcNAc-nLc4Cer
Mass and charge balanced.
Compounds:
- UDP (MNXM1102128; chebi:58223), C9H11N2O12P2, charge -3, SMILES O=C1C=CN([C@@H]2O[C@H](COP(=O)([O-])OP(=O)([O-])[O-])[C@@H](O)[C@H]2O)C(=O)N1
- a neolactoside nLc6Cer (MNXM162662; chebi:90357), C44H73N3O33*2, charge 0, SMILES [*]C(=O)N[C@@H](CO[C@@H]1O[C@H](CO)[C@@H](O[C@@H]2O[C@H](CO)[C@H](O)[C@H](O[C@@H]3O[C@H](CO)[C@@H](O[C@@H]4O[C@H](CO)[C@H](O)[C@H](O[C@@H]5O[C@H](CO)[C@@H](O[C@@H]6O[C@H](CO)[C@H](O)[C@H](O)[C@H]6O)[C@H](O)[C@H]5NC(C)=O)[C@H]4O)[C@H](O)[C@H]3NC(C)=O)[C@H]2O)[C@H](O)[C@H]1O)[C@@H]([*])O
- H(+) (MNXM1; mnx:PROTON), H, charge 1, SMILES [H+]
- UDP-alpha-D-galactose (MNXM1104754; chebi:66914), C15H22N2O17P2, charge -2, SMILES O=C1C=CN([C@@H]2O[C@H](COP(=O)([O-])OP(=O)([O-])O[C@H]3O[C@H](CO)[C@H](O)[C@H](O)[C@H]3O)[C@@H](O)[C@H]2O)C(=O)N1
- a neolactoside IV(3)-beta-GlcNAc-nLc4Cer (MNXM743172; chebi:144378), C38H63N3O28*2, charge 0, SMILES [*]C(=O)N[C@@H](CO[C@@H]1O[C@H](CO)[C@@H](O[C@@H]2O[C@H](CO)[C@H](O)[C@H](O[C@@H]3O[C@H](CO)[C@@H](O[C@@H]4O[C@H](CO)[C@H](O)[C@H](O[C@@H]5O[C@H](CO)[C@@H](O)[C@H](O)[C@H]5NC(C)=O)[C@H]4O)[C@H](O)[C@H]3NC(C)=O)[C@H]2O)[C@H](O)[C@H]1O)[C@@H]([*])O

The same reaction in each source database:
- Rhea 62548: a neolactoside IV(3)-beta-GlcNAc-nLc4Cer + UDP-alpha-D-galactose = a neolactoside nLc6Cer + UDP + H(+)
